Examples for polyketides with unusual extender units
The Draft Genome Sequence of Actinokineospora bangkokensis 44EHWT Reveals the Biosynthetic Pathway of the Antifungal Thailandin Compounds with Unusual Butylmalonyl-CoA Extender Units. Anja Greule, et al. Molecules. 2016 Nov;21(11):1607. PMC6273641, F5

Examples for polyketides with unusual extender units. Unusual extender units are written in italic, shown blue in the chemical structure.
